Organism: Chlamydia muridarum (strain MoPn / Nigg)

Member: Apolipoprotein N-acyltransferase, gene lnt (TC_0821), UniProt Q9PJK8, EC 2.3.1.269
  N-terminal S-1,2-diacyl-sn-glyceryl-L-cysteinyl-[lipoprotein] + a glycerophospholipid = N-acyl-S-1,2-diacyl-sn-glyceryl-L-cysteinyl-[lipoprotein] + a 2-acyl-sn-glycero-3-phospholipid + H(+) [RHEA:48228]
  Location: Cell inner membrane; Multi-pass membrane protein
  Evidence for the pathway: by sequence model

Pathway: lipoprotein biosynthesis (N-acyl transfer) (protein modification) in Chlamydia muridarum (strain MoPn / Nigg).
